EC 3.2.1.4: cellulase (BRENDA) (part 24 of 49)
Reaction: endohydrolysis of (1->4)-beta-D-glucosidic linkages in cellulose, lichenin and cereal beta-D-glucans

Source tissue:
- Paenibacillus sp. strain CAA11 is able to utilize cellulose as a sole carbon source; Paenibacillus sp. CAA11 [Kim 2018]
- enzyme activity is enhanced by carboxymethylcellulose, peptone, and yeast extract addition, medium with lichenan or beta-glucan shows 2.5 or 2.8fold higher activity, respectively, at same concentration as of carboxymethylcellulose, optimization of culture medium conditions for production of cellulase activity by Plackett-Burman design, detailed overview; Bacillus subtilis [Deka 2011]
- optimization of culture conditions for production of carboxymethyl cellulase using Plackett-Burman design. Optimized conditions include high concentration of KH2PO4, low concentration of MgSO4, and rice straw at 30 g/l as low cost source of cellulose; Streptomyces ruber [El-Sersy 2010]
- pretreated rice straw and commercial cellulose, Solka Floc, are used as carbon sources for cellulase production, no enzyme activity with hot-compressed water treated rice straw as carbon source, optimization of culture conditions for growth on rice straw, overview; Talaromyces pinophilus [Hideno 2011]
- sequencing of gut transcriptome; Thermobia domestica [Pothula 2019]
- stationary phase supernatant; Ruminiclostridium josui [Fujino 1989]
- strain PC-3-7 produces high cellulase levels; Trichoderma reesei [Rahman 2009a]
- the culture medium containing 1% maltose as carbon source and 1% peptone and casein as nitrogen source, and with presence of 2% NaCl and 10 mM Zn2+, supports maximal enzyme production at 27°C and at a pH of 9.0; Marinobacter sp. [Shanmughapriya 2009]
- the optimum growth medium pH is 6.0 for maximum production of CMCase in DUSEL R13, and best carbon and energy source is cellulose, overview; Bacillus sp. (in: Bacteria) [Rastogi 2010]
- the optimum growth medium pH is 7.0 for maximum production of CMCase in WSUCF1, and best carbon and energy source is cellulose, overview; Geobacillus sp. [Rastogi 2010]
- cell culture (genes Tfu_1627, Tfu_1074, Tfu_2176, and Tfu_0901, encoding endo-1,4-beta-glucanases, expression analysis during stationary and exponential growth, overview); Thermobifida fusca [Deng 2010]
- cell culture (growth of the strain SR22 marine isolate on CMC and sugarcane bagasse as sole carbon source, compared on solid media at different salinity ranges, overview); Bacillus sp. SR22 [Dos Santos 2018]
- cell culture (metagenome); Pseudomonas putida [Hilterhaus 2008]
- cell suspension culture; Populus x canadensis [Ohmiya 1995]
- commercial preparation; Trichoderma reesei, Aspergillus niger, Thermotoga maritima, Trichoderma longibrachiatum, Talaromyces pinophilus, Bacillus amyloliquefaciens, Trichoderma viride [Jones 2009, Bose 2011, Balsan 2012, Harun 2014, Rodrigues 2014, Chong 2014a, Skovgaard 2014, Zhang 2014b, Bohara 2016, Zhang 2015a, Chong 2014b, Stutzenberger 1987, Mangan 2016, Wikiera 2016, Zanchetta 2018]
- commercial preparation (a cellulase preparation from Trichoderma eesei containing exo-, endo- and beta-glucosidase activities); Trichoderma reesei [Ximenes 2011]
- conidium; Pyricularia oryzae [Sudo 1973]
- cotyledon; Phaseolus vulgaris [Lew 1974]
- crop; Teleogryllus emma [Kim 2008b]
- culture condition:cellulose-grown cell; Trametes hirsuta, Fomitopsis palustris [Nozaki 2007, Yoon 2007]
- culture filtrate; Trichoderma sp., Lysobacter sp. [Sul 2004, Ogura 2006]
- culture fluid; Volvariella volvacea, Thermochaetoides thermophila, Thermomonospora curvata [Ding 2001, Ganju 1989, Stutzenberger 1987]
- culture medium; Trichoderma reesei, Pseudomonas fluorescens, Brassica napus, Chrysosporium lucknowense, Komagataeibacter xylinus, Salipaludibacillus agaradhaerens, Bacillus mycoides, Bacillus sp. (in: Bacteria) [Sprey 1992, Yamane 1988, Molhoj 2001, Bukhtojarov 2004a, Bukhtojarov 2004b, Ito 2004, Hirasawa 2006, Balasubramanian 2012, Harshvardhan 2013]
- culture supernatant; Rhizopus arrhizus, Melanocarpus albomyces, Bacillus sp. (in: Bacteria), Dickeya chrysanthemi, Pseudoalteromonas haloplanktis, Beltraniella portoricensis, Mucor circinelloides [Murashima 2002, Miettinen-Oinonen 2004a, Mawadza 2000, Garsoux 2004, Baba 2005, Saha 2004]
- digestive fluid; Thermobia domestica, Ctenolepisma longicaudatum [Pothula 2019]
- digestive gland; Corbicula japonica [Sakamoto 2008]
- digestive system; Thermobia domestica, Ctenolepisma longicaudatum [Pothula 2019]
- digestive tract; Teleogryllus emma [Kim 2008b]
- foregut; Ctenolepisma longicaudatum [Pothula 2019]
- foregut (mainly); Thermobia domestica [Pothula 2019]
- fruit; Solanum lycopersicum [Real 2004]
- gastric juice (endo-beta-1,4-glucanase EG27); Ampullaria crossean [Li 2005]
- gastric juice (endo-beta-1,4-glucanase EG45); Ampullaria crossean [Li 2005]
- gut (expressed in foregut, midgut and hindgut); Apriona germari [Wei 2006]
- gut (larva); Psacothea hilaris [Sugimura 2003]
- hindgut; Teleogryllus emma [Kim 2008b]
- larva (gut); Psacothea hilaris [Sugimura 2003]
- leaf (abscission zones); Coleus scutellarioides [Wang 1994]
- midgut; Teleogryllus emma, Cherax destructor, Gecarcoidea natalis, Thermobia domestica [Kim 2008b, Allardyce 2008, Pothula 2019]
- midgut (high expression level); Nilaparvata lugens [Ji 2017]
- midgut gland; Cherax destructor, Gecarcoidea natalis [Allardyce 2008]
- mycelium; Streptomyces reticuli, Pyricularia oryzae, Trichoderma reesei [Wachinger 1989, Sudo 1973, Rahman 2009a]
- mycelium (grown on potato dextrose agar); Fomitopsis palustris [Cha 2018]
- mycelium (solid fermentation of the fungus Botrytis ricini strain URM 5627 on a resin made of sugarcane bagasse, coconut fibre, and wood powder); Amphobotrys ricini [Silva 2018]
- pericarp (enzyme appears at the stage in which many ripening-related changes start, and remains present throughout fruit ripening); Solanum lycopersicum [Real 2004]
- proventriculus; Teleogryllus emma [Kim 2008b]
- reproductive system; Reticulitermes speratus [Shimada 2010]
- root (upregulation in nematode-infected roots); Solanum lycopersicum [Karczmarek 2008]
- root cap (AtCEl5 is expressed exclusively expressed in root cap cells of both primary and secondary roots. Expression is inhibited by high concentrations of indole-3-acetic acid and abscissic acid. AtCel5 expression begins once the mature tissue pattern is established and continues for 3 weeks); Arabidopsis thaliana [del Campillo 2004]
- salivary gland; Teleogryllus emma, Reticulitermes speratus [Kim 2008b, Shimada 2010]
- salivary gland (high expression level); Nilaparvata lugens [Ji 2017]
- salivary gland (site of secretion of endo-beta-1,4-glucanase); Reticulitermes speratus [Watanabe 1997]
- seedling; Phaseolus vulgaris [Durbin 1988]
- stem (enzyme is generated in apical growing regions of pea stem following treatment with hormones); Pisum sativum [MacLachlan 1988]
- stomach (juice); Ampullaria crossean [Wang 2003]

Post-translational modification:
- sequence contains a carbohydrate binding module family 1 at the C-terminus, and one potential N-glycosylation site (Asn-Thr-Ser) is found; Phanerodontia chrysosporium [Huy 2016b]
- the N-terminal glutamine undergoes a cyclization and condensation reaction with the amino group of the N-terminus, to produce a cyclic diglutamate; Trichoderma reesei [Sandgren 2005]
- glycoprotein; Acetivibrio thermocellus, Aspergillus niger, Talaromyces funiculosus, Sporotrichum pulverulentum, Trichoderma viride, Pseudomonas fluorescens, Aspergillus aculeatus, Syncephalastrum racemosum, Trichoderma reesei, Bursaphelenchus xylophilus, Corbicula japonica, Saccharolobus solfataricus, Bacillus sp. (in: Bacteria), Bispora sp. MEY-1, Thermochaetoides thermophila [Robson 1989, Lachke 1988, Yoshigi 1988, Goksoyr 1980, Naika 2007, Wonganu 2008, Alriksson 2009, Shibuya 2008, Sakamoto 2008, Maurelli 2008, Saleem 2008, Luo 2010, Ganju 1990, Hua 2018]
- glycoprotein (53% carbohydrate content, molecular mass of the Endo H-treated enzyme is approximately 42 kDa); Mycothermus thermophilus [Meleiro 2017]
- glycoprotein (93% carbohydrate content); Mycothermus thermophilus [Silva 2013]
- glycoprotein (MW detected by SDS-PAGE is 130000 Da, after removal of N-glycans the MW is 60000 Da); Brassica napus [Molhoj 2001]
- glycoprotein (carbohydrate content 17%, isoform cellobiohydrolase I, 22.8%, isoform cellobiohydrolase I, respectively); Thermochaetoides thermophila [Ganju 1989]
- glycoprotein (carbohydrate content 18.9%); Thermochaetoides thermophila [Li 2003b]
- glycoprotein (carbohydrate content: endocellulases I (27.7%), endocellulases II (29.9%), endocellulases III (44.7%), endocellulases IV (50.8%)); Rasamsonia emersonii [Moloney 1985]
- glycoprotein (carbohydrate moieties are not necessary for enzymatic activity); Apriona germari [Wei 2006]
- glycoprotein (cellulase A and B contain 5% carbohydrate); Coniophora cerebella [Goksoyr 1980]
- glycoprotein (cellulase I contains 5.5% carbohydrate, cellulase II contains 2.6% carbohydrate, cellulase III contains 1.8% carbohydrate); Thermoascus aurantiacus [Shepherd 1988]
- glycoprotein (cellulase I contains 5.5% carbohydrate. Cellulase II conatins 2.6% carbohydrate. Cellulase III contains 1.8% carbohydrate); Thermoascus aurantiacus [Tong 1980]
- glycoprotein (cellulase I contains about 26% carbohydrate); Fusarium verticillioides [Matsumoto 1974]
- glycoprotein (cellulase II-A contains 12% carbohydrate, cellulase II-B contains 14% carbohydrate); Trichoderma viride [Okada 1975a]
- glycoprotein (contains 10.5% carbohydrate); Robillarda sp. [Yoshigi 1988]
- glycoprotein (contains 12.2% carbohydrate, the major sugar constituents are glucose and mannose); Irpex lacteus [Kanda 1976]
- glycoprotein (contains 18.9% carbohydrate); Thermochaetoides thermophila [Li 2003a]
- glycoprotein (contains 39% carbohydrate); Humicola insolens [Hayashida 1988]
- glycoprotein (contains 7% carbohydrate); Catharanthus roseus [Sanwal 1999]
- glycoprotein (contains 8.9% carbohydrate); Aspergillus niger [Akiba 1995]
- glycoprotein (different extents of asparagine-linked glycosylation. With increased glycosylation extent of the enzyme components: C2, C1 and native Cel5A, the pH range of activity becomes wider, and thermal stability becomes higher); Trichoderma reesei [Qin 2008]
- glycoprotein (endoglucanase A, B and C are glycoproteins); Athelia rolfsii [Lachke 1988]
- glycoprotein (endoglucanase E2 contains 25% carbohydrate); Thermobifida fusca [Robson 1989]
- glycoprotein (endoglucanase I contains 11% carbohydrate); Acetivibrio thermocellus [Ng 1988]
- glycoprotein (endoglucanase I contains 29.4% carbohydrate, endoglucanase II contains 5.3% carbohydrate, endoglucanase III and IV contain 6.4% carbohydrate); Neurospora crassa [Yazdi 1990]
- glycoprotein (endoglucanases I, II, III, V, and VI are glycoproteins); Trichoderma viride [Voragen 1988, Beldman 1985]
- glycoprotein (enzyme E2 and E3 are glycoproteins); Thermobifida fusca [Wilson 1988]
- glycoprotein (enzyme is highly glycosylated); Saccharolobus solfataricus [Maurelli 2008]
- glycoprotein (enzyme migrates on SDS-PAGE with several bands, with molecular masses larger than its theoretical value. after Endo H-treatment, Egl5A migrates as a single band of 37000 Da); Rasamsonia emersonii [Wang 2014]
- glycoprotein (galactose and glucose are the major constituent sugars. Glucosamine is detected in both cellulase A and B. Galactosamine is detected in cellulase C); Pseudomonas fluorescens [Yamane 1970]
- glycoprotein (glycoprotein); Talaromyces funiculosus, Pseudomonas fluorescens [Sahasrabudhe 1987, Yamane 1970]
- glycoprotein (high-molecular weight enzyme form and low-molecular weight enzyme form contain 21% carbohydrate); Trichoderma viride [Goksoyr 1980]
- glycoprotein (membrane-bound cellulase); Phaseolus vulgaris [Durbin 1988]
- glycoprotein (predicted one N-linked glycosylation site (N261) and three O-linked glycosylation sites (T32, T312 and T332), respectively); Thermochaetoides thermophila [Hua 2018]
- glycoprotein (protein sequence has three putative N-glycosylation sites at residues 56-58, 99-101, and 237-239, respectively. Gylcosylated protein shows a molecular mass of 33 kDa compared with 28 kDa for ungycosylated form); Batocera horsfieldi [Xia 2013]
- glycoprotein (recombinant protein expressed in Pichia pastoris); Thermochaetoides thermophila [Zhou 2017]
- glycoprotein (recombinant protein produced in Pichia pastoris has a molecular mass of 47 kDa, while native protein from Sclerotinia sclerotiorum has a mass of 34 kDa); Sclerotinia sclerotiorum [Chahed 2018]

References:
[Voragen 1988] Voragen, A.G.J.; Beldman, G.; Rombouts, F.M. Cellulases of a mutant strain of Trichoderma viride QM 9414 (1988), Methods Enzymol., 160, 243-251.
[Shepherd 1988] Shepherd, M.G.; Cole, A.L.; Tong, C.C. Cellulases from Thermoascus aurantiacus (1988), Methods Enzymol., 160, 300-307.
[Hayashida 1988] Hayashida, S.; Ohta, K.; Mo, K. Cellulases of Humicola insolens and Humicola grisea (1988), Methods Enzymol., 160, 323-332.
[Beldman 1985] Beldman, G.; Searle-Van Leeuwen, M.F.; Rombouts, F.M.; Voragen, F.G.J. The cellulase of Trichoderma viride. Purification, characterization and comparison of all detectable endoglucanases, exoglucanases and beta-glucosidases (1985), Eur. J. Biochem., 146, 301-308.
[Yazdi 1990] Yazdi, M.T.; Radford, A.; Keen, J.N.; Woodward, J.R. Cellulase production by Neurospora crassa: purification and characterization of cellulolytic enzymes (1990), Enzyme Microb. Technol., 12, 120-123.
[Robson 1989] Robson, L.M.; Chambliss, G.H. Cellulases of bacterial origin (1989), Enzyme Microb. Technol., 11, 626-644.
[Wachinger 1989] Wachinger, G.; Bronnenmeier, K.; Staudenbauer, W.L.; Schrempf, H. Identification of mycelium-associated cellulase from Streptomyces reticuli (1989), Appl. Environ. Microbiol., 55, 2653-2657.
[Fujino 1989] Fujino, T.; Sukhumavasi, J.; Sasaki, T.; Ohmiya, K.; Shimizu, S. Purification and properties of an endo-1,4-beta-glucanase from Clostridium josui (1989), J. Bacteriol., 171, 4076-4079.
[MacLachlan 1988] MacLachlan, G. beta-Glucanases from Pisum sativum (1988), Methods Enzymol., 160, 382-391.
[Sprey 1992] Sprey, B.; Uelker, A. Isolation and properties of a low molecular mass endoglucanase from Trichoderma reesei (1992), FEMS Microbiol. Lett., 92, 253-258.
[Yamane 1988] Yamane, K.; Suzuki, H. Cellulases of Pseudomonas fluorescens var. cellulosa (1988), Methods Enzymol., 160, 200-210.
[Wilson 1988] Wilson, D.B. Cellulases of Thermomonospora fusca (1988), Methods Enzymol., 160, 314-323.
[Ng 1988] Ng, T.K.; Zeikus, J.G. Endoglucanase from Clostridium thermocellum (1988), Methods Enzymol., 160, 351-355.
[Durbin 1988] Durbin, M.L.; Lewis, L.N. Cellulases in Phaseolus vulgaris (1988), Methods Enzymol., 160, 342-351.
[Lachke 1988] Lachke, A.H.; Deshpande, M.V. Sclerotium rolfsii: status in cellulase research (1988), FEMS Microbiol. Rev., 54, 177-194.
[Yoshigi 1988] Yoshigi, N.; Taniguchi, H.; Sasaki, T. Purification and properties of a new endo-cellulase from Robillarda sp. Y-20 (1988), Agric. Biol. Chem., 52, 1389-1396.
[Sahasrabudhe 1987] Sahasrabudhe, N.A.; Lachke, A.H.; Ranjekar, P.K. Characterization of the purified multifunctional cellulase component of Penicillium funiculosum (1987), Biotechnol. Lett., 9, 881-886.
[Goksoyr 1980] Goksoyr, J.; Eriksen, J. Cellulases (1980), Econ. Microbiol., 5, 283-330.
[Okada 1975a] Okada, G. Enzymatic studies on a cellulase system of Trichoderma viride. II. Purification and properties of two cellulases (1975), J. Biochem., 77, 33-42.
[Kanda 1976] Kanda, T.; Wakabayashi, K.; Nisizawa, K. Purification and properties of an endo-cellulase of avicelase type from Irpex lacteus (Polyporus tulipiferae) (1976), J. Biochem., 79, 977-988.
[Matsumoto 1974] Matsumoto, K.; Endo, Y.; Tamiya, N.; Kano, M.; Miyauchi, K.; Abe, J. Studies on cellulase produced by the phytopathogens. Purification and enzymatic properties of cellulase of Fusarium moniliforme (1974), J. Biochem., 76, 563-572.
[Lew 1974] Lew, F.T.; Lewis, L.N. Purification and properties of cellulase from Phaseolus vulgaris (1974), Phytochemistry, 13, 1359-1366.
[Sudo 1973] Sudo, T.; Nagayama, H.; Tamari, K. Occurrence and some properties of cellulase in the filtrate of conidiospores and mycelia of Pyricularia oryzae cavara (1973), Agric. Biol. Chem., 37, 1651-1659.
[Yamane 1970] Yamane, K.; Suzuki, H.; Nisizawa, K. Purification and properties of extracellular and cell-bound cellulase components of Pseudomonas fluorescens var. cellulosa (1970), J. Biochem., 67, 19-35.
[Ohmiya 1995] Ohmiya, Y.; Takeda, T.; Nakamura, S.; Sakai, F.; Hayashi, T. Purification and properties of a wall-bound endo-1,4-beta-glucanase from suspension-cultured poplar cells (1995), Plant Cell Physiol., 36, 607-614.
[Wang 1994] Wang, Y.; Craker, L.E.; Mao, Z. Purification and characterization of cellulase from leaf abscission zones of coleus (1994), Plant Physiol. Biochem., 32, 467-472.
[Sanwal 1999] Sanwal, S.G.G. Purification and characterization of a cellulase from Catharanthus roseus stems (1999), Phytochemistry, 52, 7-13.
[Akiba 1995] Akiba, S.; Kimura, Y.; Yamamoto, K.; Kumagai, H. Purification and characterization of a protease-resistant cellulase from Aspergillus niger (1995), J. Ferment. Bioeng., 79, 125-130.
[Watanabe 1997] Watanabe, H.; Nakamura, M.; Tokuda, G.; Yamaoka, I.; Scrivener, A.M.; Noda, H. Site of secretion and properties of endogenous endo-beta-1,4-glucanase components from Reticulitermes speratus (Kolbe), a Japanese subterranean termite (1997), Insect Biochem. Mol. Biol., 27, 305-313.
[Murashima 2002] Murashima, K.; Nishimura, T.; Nakamura, Y.; Koga, J.; Moriya, T.; Sumida, N.; Yaguchi, T.; Kono, T. Purification and characterization of new endo-1,4-beta-D-glucanases from Rhizopus oryzae (2002), Enzyme Microb. Technol., 30, 319-326.
[Li 2003a] Li, D.C.; Lu, M.; Li, Y.L.; Lu, J. Purification and characterization of an endocellulase from the thermophilic fungus Chaetomium thermophilum CT2 (2003), Enzyme Microb. Technol., 33, 932-937.
[Miettinen-Oinonen 2004a] Miettinen-Oinonen, A.; Londesborough, J.; Joutsjoki, V.; Lantto, R.; Vehmaanpera, J. Three cellulases from Melanocarpus albomyces for textile treatment at neutral pH (2004), Enzyme Microb. Technol., 34, 332-341.
[Ding 2001] Ding, S.J.; Ge, W.; Buswell, J.A. Endoglucanase I from the edible straw mushroom,Volvariella volvacea: purification, characterization, cloning and expression (2001), Eur. J. Biochem., 268, 5687-5695.
[Sugimura 2003] Sugimura, M.; Watanabe, H.; Lo, N.; Saito, H. Purification, characterization, cDNA cloning and nucleotide sequencing of a cellulase from the yellow-spotted longicorn beetle, Psacothea hilaris (2003), Eur. J. Biochem., 270, 3455-3460.
[Mawadza 2000] Mawadza, C.; Hatti-Kaul, R.; Zvauya, R.; Mattiasson, B. Purification and characterization of cellulases produced by two Bacillus strains (2000), J. Biotechnol., 83, 177-187.
[Molhoj 2001] Molhoj, M.; Ulvskov, P.; Dal Degan, F. Characterization of a functional soluble form of a Brassica napus membrane-anchored endo-1,4-beta-glucanase heterologously expressed in Pichia pastoris (2001), Plant Physiol., 127, 674-684.
[Wang 2003] Wang, J.; Ding, M.; Li, Y.H.; Chen, Q.X.; Xu, G.J.; Zhao, F.K. A monovalent anion affected multi-functional cellulase EGX from the mollusca,Ampullaria crossean (2003), Protein Expr. Purif., 31, 108-114.
[Li 2005] Li, Y.H.; Guo, R.; Yin, Q.Y.; Ding, M.; Zhang, S.L.; Xu, G.J.; Zhao, F.K. Purification and characterization of two endo-beta-1,4-glucanases from mollusca, Ampullaria crossean (2005), Acta Biochim. Biophys. Sin., 37, 702-708.
[Sul 2004] Sul, O.J.; Kim, J.H.; Park, S.J.; Son, Y.J.; Park, B.R.; Chung, D.K.; Jeong, C.S.; Han, I.S. Characterization and molecular cloning of a novel endoglucanase from Trichoderma sp. C-4 (2004), Appl. Microbiol. Biotechnol., 66, 63-70.
[Garsoux 2004] Garsoux, G.; Lamotte, J.; Gerday, C.; Feller, G. Kinetic and structural optimization to catalysis at low temperatures in a psychrophilic cellulase from the Antarctic bacterium Pseudoalteromonas haloplanktis (2004), Biochem. J., 384, 247-253.
[Bukhtojarov 2004a] Bukhtojarov, F.E.; Ustinov, B.B.; Salanovich, T.N.; Antonov, A.I.; Gusakov, A.V.; Okunev, O.N.; Sinitsyn, A.P. Cellulase complex of the fungus Chrysosporium lucknowense: isolation and characterization of endoglucanases and cellobiohydrolases (2004), Biochemistry, 69, 542-551.
[Bukhtojarov 2004b] Bukhtojarov, F.E.; Ustinov, B.B.; Salanovich, T.N.; Antonov, A.I.; Gusakov, A.V.; Okunev, O.N.; Sinitsyn, A.P. Cellulase complex of the fungus Chrysosporium lucknowense: isolation and characterization of endoglucanases and cellobiohydrolases (2004), Biokhimiya, 69, 542-551.
[Baba 2005] Baba, Y.; Shimonaka, A.; Koga, J.; Murashima, K.; Kubota, H.; Kono, T. Purification and characterization of a new endo-1,4-beta-D-glucanase from Beltraniella portoricensis (2005), Biosci. Biotechnol. Biochem., 69, 1198-1201.
[Ito 2004] Ito, F.; Amano, Y.; Nozaki, K.; Saxena, I.M.; Brown, M.R.; Kanda, T. Hydrolysis of water-soluble and water-insoluble cellulosic substrates by endo-beta-1,4-glucanase from Acetobacter xylinum (2004), J. Appl. Glycosci., 51, 297-301.
[del Campillo 2004] del Campillo, E.; Abdel-Aziz, A.; Crawford, D.; Patterson, S.E. Root cap specific expression of an endo-beta-1,4-D-glucanase (cellulase): a new marker to study root development in Arabidopsis (2004), Plant Mol. Biol., 56, 309-323.
[Real 2004] Real, M.D.; Company, P.; Garcia-Agustin, P.; Bennett, A.B.; Gonzalez-Bosch, C. Characterization of tomato endo-beta-1,4-glucanase Cel1 protein in fruit during ripening and after fungal infection (2004), Planta, 220, 80-86.
[Saha 2004] Saha, B.C. Production, purification and properties of endoglucanase from a newly isolated strain of Mucor circinelloides (2004), Proc. Biochem., 39, 1871-1876.
[Sandgren 2005] Sandgren, M.; Stahlberg, J.; Mitchinson, C. Structural and biochemical studies of GH family 12 cellulases: improved thermal stability, and ligand complexes (2005), Prog. Biophys. Mol. Biol., 89, 246-291.
[Hirasawa 2006] Hirasawa, K.; Uchimura, K.; Kashiwa, M.; Grant, W.D.; Ito, S.; Kobayashi, T.; Horikoshi, K. Salt-activated endoglucanase of a strain of alkaliphilic Bacillus agaradhaerens (2006), Antonie van Leeuwenhoek, 89, 211-219.
[Ogura 2006] Ogura, J.; Toyoda, A.; Kurosawa, T.; Chong, A.L.; Chohnan, S.; Masaki, T. Purification, characterization, and gene analysis of cellulase (Cel8A) from Lysobacter sp. IB-9374 (2006), Biosci. Biotechnol. Biochem., 70, 2420-2428.
[Nozaki 2007] Nozaki, K.; Seki, T.; Matsui, K.; Mizuno, M.; Kanda, T.; Amano, Y. Structure and characteristics of an endo-beta-1,4-glucanase, isolated from Trametes hirsuta, with high degradation to crystalline cellulose (2007), Biosci. Biotechnol. Biochem., 71, 2375-2382.
[Wei 2006] Wei, Y.D.; Lee, K.S.; Gui, Z.Z.; Yoon, H.J.; Kim, I.; Zhang, G.Z.; Guo, X.; Sohn, H.D.; Jin, B.R. Molecular cloning, expression, and enzymatic activity of a novel endogenous cellulase from the mulberry longicorn beetle, Apriona germari (2006), Comp. Biochem. Physiol. B, 145B, 220-229.
[Naika 2007] Naika, G.S.; Kaul, P.; Prakash, V. Purification and characterization of a new endoglucanase from Aspergillus aculeatus (2007), J. Agric. Food Chem., 55, 7566-7572.
[Yoon 2007] Yoon, J.J.; Cha, C.J.; Kim, Y.S.; Son, D.W.; Kim, Y.K. The brown-rot basidiomycete Fomitopsis palustris has the endo-glucanases capable of degrading microcrystalline cellulose (2007), J. Microbiol. Biotechnol., 17, 800-805.
[Qin 2008] Qin, Y.; Wei, X.; Liu, X.; Wang, T.; Qu, Y. Purification and characterization of recombinant endoglucanase of Trichoderma reesei expressed in Saccharomyces cerevisiae with higher glycosylation and stability (2008), Protein Expr. Purif., 58, 162-167.
[Wonganu 2008] Wonganu, B.; Pootanakit, K.; Boonyapakron, K.; Champreda, V.; Tanapongpipat, S.; Eurwilaichitr, L. Cloning, expression and characterization of a thermotolerant endoglucanase from Syncephalastrum racemosum (BCC18080) in Pichia pastoris (2008), Protein Expr. Purif., 58, 78-86.
[Alriksson 2009] Alriksson, B.; Rose, S.H.; van Zyl, W.H.; Sjoede, A.; Nilvebrant, N.O.; Joensson, L.J. Cellulase production from spent lignocellulose hydrolysates by recombinant Aspergillus niger (2009), Appl. Environ. Microbiol., 75, 2366-2374.
[Hilterhaus 2008] Hilterhaus, L.; Minow, B.; Mueller, J.; Berheide, M.; Quitmann, H.; Katzer, M.; Thum, O.; Antranikian, G.; Zeng, A.P.; Liese, A. Practical application of different enzymes immobilized on sepabeads (2008), Bioprocess Biosyst. Eng., 31, 163-171.
[Shibuya 2008] Shibuya, H.; Kikuchi, T. Purification and characterization of recombinant endoglucanases from the pine wood nematode Bursaphelenchus xylophilus (2008), Biosci. Biotechnol. Biochem., 72, 1325-1332.
[Sakamoto 2008] Sakamoto, K.; Uji, S.; Kurokawa, T.; Toyohara, H. Immunohistochemical, in situ hybridization and biochemical studies on endogenous cellulase of Corbicula japonica (2008), Comp. Biochem. Physiol. B, 150, 216-221.
[Kim 2008b] Kim, N.; Choo, Y.M.; Lee, K.S.; Hong, S.J.; Seol, K.Y.; Je, Y.H.; Sohn, H.D.; Jin, B.R. Molecular cloning and characterization of a glycosyl hydrolase family 9 cellulase distributed throughout the digestive tract of the cricket Teleogryllus emma (2008), Comp. Biochem. Physiol. B, 150, 368-376.
[Maurelli 2008] Maurelli, L.; Giovane, A.; Esposito, A.; Moracci, M.; Fiume, I.; Rossi, M.; Morana, A. Evidence that the xylanase activity from Sulfolobus solfataricus Oalpha is encoded by the endoglucanase precursor gene (sso1354) and characterization of the associated cellulase activity (2008), Extremophiles, 12, 689-700.
[Allardyce 2008] Allardyce, B.J.; Linton, S.M. Purification and characterisation of endo-beta-1,4-glucanase and laminarinase enzymes from the gecarcinid land crab Gecarcoidea natalis and the aquatic crayfish Cherax destructor (2008), J. Exp. Biol., 211, 2275-2287.
[Karczmarek 2008] Karczmarek, A.; Fudali, S.; Lichocka, M.; Sobczak, M.; Kurek, W.; Janakowski, S.; Roosien, J.; Golinowski, W.; Bakker, J.; Goverse, A.; Helder, J. Expression of two functionally distinct plant endo-beta-1,4-glucanases is essential for the compatible interaction between potato cyst nematode and its hosts (2008), Mol. Plant Microbe Interact., 21, 791-798.
[Saleem 2008] Saleem, M.; Akhtar, M.S.; Yasmin, R.; Zahid, M.; Malik, N.N.; Afzal, M.; Rajoka, M.I. Production, purification and characterization of beta-1,4-endoglucanase from a novel bacterial strain CTP-09 of a Bacillus sp (2008), Protein Pept. Lett., 15, 402-410.
[Shanmughapriya 2009] Shanmughapriya, S.; Kiran, G.S.; Selvin, J.; Thomas, T.A.; Rani, C. Optimization, purification, and characterization of extracellular mesophilic alkaline cellulase from sponge-associated Marinobacter sp. MSI032 (2009), Appl. Biochem. Biotechnol., 162, 625-640.
[Rahman 2009a] Rahman, Z.; Shida, Y.; Furukawa, T.; Suzuki, Y.; Okada, H.; Ogasawara, W.; Morikawa, Y. Evaluation and characterization of Trichoderma reesei cellulase and xylanase promoters (2009), Appl. Microbiol. Biotechnol., 82, 899-908.
[Luo 2010] Luo, H.; Yang, J.; Yang, P.; Li, J.; Huang, H.; Shi, P.; Bai, Y.; Wang, Y.; Fan, Y.; Yao, B. Gene cloning and expression of a new acidic family 7 endo-beta-1,3-1,4-glucanase from the acidophilic fungus Bispora sp. MEY-1 (2010), Appl. Microbiol. Biotechnol., 85, 1015-1023.
[Deng 2010] Deng, Y.; Fong, S.S. Influence of culture aeration on the cellulase activity of Thermobifida fusca (2010), Appl. Microbiol. Biotechnol., 85, 965-974.
[Jones 2009] Jones, P.; Vasudevan, P. Cellulose hydrolysis by immobilized Trichoderma reesei cellulase (2009), Biotechnol. Lett., 32, 103-106.
[Shimada 2010] Shimada, K.; Maekawa, K. Changes in endogenous cellulase gene expression levels and reproductive characteristics of primary and secondary reproductives with colony development of the termite Reticulitermes speratus (Isoptera: Rhinotermitidae) (2010), J. Insect Physiol., 56, 1118-1124.
[El-Sersy 2010] El-Sersy, N.; Abd-Elnaby, H.; Abou-Elela, G.; Ibrahim, H.; El-Toukhy, N. Optimization, economization and characterization of cellulase produced by marine Streptomyces ruber (2010), Afr. J. Biotechnol., 9, 6355-6364.
[Rastogi 2010] Rastogi, G.; Bhalla, A.; Adhikari, A.; Bischoff, K.M.; Hughes, S.R.; Christopher, L.P.; Sani, R.K. Characterization of thermostable cellulases produced by Bacillus and Geobacillus strains (2010), Biores. Technol., 101, 8798-8806.
[Bose 2011] Bose, S.; Barnes, C.A.; Petrich, J.W. Enhanced stability and activity of cellulase in an ionic liquid and the effect of pretreatment on cellulose hydrolysis (2011), Biotechnol. Bioeng., 109, 434-443.
[Hideno 2011] Hideno, A.; Inoue, H.; Tsukahara, K.; Yano, S.; Fang, X.; Endo, T.; Sawayama, S. Production and characterization of cellulases and hemicellulases by Acremonium cellulolyticus using rice straw subjected to various pretreatments as the carbon source (2011), Enzyme Microb. Technol., 48, 162-168.
[Ximenes 2011] Ximenes, E.; Kim, Y.; Mosier, N.; Dien, B.; Ladisch, M. Deactivation of cellulases by phenols (2011), Enzyme Microb. Technol., 48, 54-60.
[Deka 2011] Deka, D.; Bhargavi, P.; Sharma, A.; Goyal, D.; Jawed, M.; Goyal, A. Enhancement of cellulase activity from a new strain of Bacillus subtilis by medium optimization and analysis with various cellulosic substrates (2011), Enzyme Res., 2011, 151656.
[Balasubramanian 2012] Balasubramanian, N.; Toubarro, D.; Teixeira, M.; Simos, N. Purification and biochemical characterization of a novel thermo-stable carboxymethyl cellulase from Azorean isolate Bacillus mycoides S122C (2012), Appl. Biochem. Biotechnol., 168, 2191-2204.
[Wang 2014] Wang, K.; Luo, H.; Bai, Y.; Shi, P.; Huang, H.; Xue, X.; Yao, B. A thermophilic endo-1,4-beta-glucanase from Talaromyces emersonii CBS394.64 with broad substrate specificity and great application potentials (2014), Appl. Microbiol. Biotechnol., 98, 7051-7060.
[Balsan 2012] Balsan, G.; Astolfi, V.; Benazzi, T.; Meireles, M.A.; Maugeri, F.; Di Luccio, M.; Dal Pra, V.; Mossi, A.J.; Treichel, H.; Mazutti, M.A. Characterization of a commercial cellulase for hydrolysis of agroindustrial substrates (2012), Bioprocess Biosyst. Eng., 35, 1229-1237.
[Xia 2013] Xia, D.; Wei, Y.; Zhang, G.; Zhao, Q.; Zhang, Y.; Xiang, Z.; Lu, C. cDNA cloning, expression, and enzymatic activity of a novel endogenous cellulase from the beetle Batocera horsfieldi (2013), Gene, 514, 62-68.
[Harshvardhan 2013] Harshvardhan, K.; Mishra, A.; Jha, B. Purification and characterization of cellulase from a marine Bacillus sp. H1666: A potential agent for single step saccharification of seaweed biomass (2013), J. Mol. Catal. B, 93, 51-56.
[Harun 2014] Harun, R.; Danquah, M.; Thiruvenkadam, S. Particulate size of microalgal biomass affects hydrolysate properties and bioethanol concentration (2014), BioMed Res. Int., 2014, 435631.
[Rodrigues 2014] Rodrigues, A.C.; Felby, C.; Gama, M. Cellulase stability, adsorption/desorption profiles and recycling during successive cycles of hydrolysis and fermentation of wheat straw (2014), Biores. Technol., 156, 163-169.
[Chong 2014a] Chong, B.F.; Harrison, M.D.; OHara, I.M. Stability of endoglucanases from mesophilic fungus and thermophilic bacterium in acidified polyols (2014), Enzyme Microb. Technol., 61-62, 55-60.
[Skovgaard 2014] Skovgaard, P.A.; Christensen, B.H.; Felby, C.; Jorgensen, H. Recovery of cellulase activity after ethanol stripping in a novel pilot-scale unit (2014), J. Ind. Microbiol. Biotechnol., 41, 637-646.
[Zhang 2014b] Zhang, W.; Qiu, J.; Feng, H.; Zang, L.; Sakai, E. Increase in stability of cellulase immobilized on functionalized magnetic nanospheres (2014), J. Magnet. Magnet. Mat., 375, 117-123.
[Bohara 2016] Bohara, R.; Thorat, N.; Pawar, S. Immobilization of cellulase on functionalized cobalt ferrite nanoparticles (2016), Korean J. Chem. Engin., 33, 216-222.
[Zhang 2015a] Zhang, W.; Qiu, J.; Zang, L.; Sakai, E.; Feng, H. Preparation of functionalized magnetic silica nanospheres for the cellulase immobilization (2015), Nano, 10, 1550013.
[Tong 1980] Tong, C.C.; Cole, A.L.; Shepherd, M.G. Purification and properties of the cellulases from the thermophilic fungus Thermoascus aurantiacus (1980), Biochem. J., 191, 83-94.
[Moloney 1985] Moloney, A. P.; McCrae, S. I.; Wood, T. M.; Coughlan, M. P. Isolation and characterization of 1,4-beta-D-glucan glucanohydrolases of Talaromyces emersonii (1985), Biochem. J., 225, 365-374.
[Ganju 1990] Ganju, R. K.; S. K. Murthy; P. J., Vithayathil Purification and functional characteristics of an endocellulase from Chaetomium thermophile var. coprophile (1990), Carbohydr. Res., 197, 245-255.
[Meleiro 2017] Meleiro, L.; Carli, S.; Fonseca-Maldonado, R.; da Silva Torricillas, M.; Zimbardi, A.; Ward, R.; Jorge, J.; Furriel, R. Overexpression of a cellobiose-glucose-halotolerant endoglucanase from Scytalidium thermophilum (2017), Appl. Biochem. Biotechnol., 185, 316-333.
[Ganju 1989] Ganju, R.K.; Murthy, S.K.; Vithayathil, P.J. Purification and characterization of two cellobiohydrolases from Chaetomium thermophile var. coprophile (1989), Biochim. Biophys. Acta, 993, 266-274 .
[Li 2003b] Li, D.; Lu, M.; Li, Y.; Lu, J. Purification and characterization of an endocellulase from the thermophilic fungus Chaetomium thermophilum CT2 (2003), Enzyme Microb. Technol., 33, 932-937 .
[Chong 2014b] Chong, B.; Harrison, M.; OHara, I. Stability of endoglucanases from mesophilic fungus and thermophilic bacterium in acidified polyols (2014), Enzyme Microb. Technol., 61-62, 55-60 .
[Silva 2013] Silva, J.C.; Guimaraes, L.H.; Salgado, J.C.; Furriel, R.P.; Polizeli, M.L.; Rosa, J.C.; Jorge, J.A. Purification and biochemical characterization of glucose-cellobiose-tolerant cellulases from Scytalidium thermophilum (2013), Folia Microbiol. (Praha), 58, 561-568 .
[Huy 2016b] Huy, N.D.; Nguyen, C.L.; Park, H.S.; Loc, N.H.; Choi, M.S.; Kim, D.H.; Seo, J.W.; Park, S.M. Characterization of a novel manganese dependent endoglucanase belongs in GH family 5 from Phanerochaete chrysosporium (2016), J. Biosci. Bioeng., 121, 154-159 .
[Stutzenberger 1987] Stutzenberger, F. pH-dependent adsorption of cellulases to protein-extracted lucerne fibres (1987), Lett. Appl. Microbiol., 4, 47-50 .
[Mangan 2016] Mangan, D.; Cornaggia, C.; McKie, V.; Kargelis, T.; McCleary, B.V. A novel automatable enzyme-coupled colorimetric assay for endo-1,4-beta-glucanase (cellulase) (2016), Anal. Bioanal. Chem., 408, 4159-4168 .
[Wikiera 2016] Wikiera, A.; Mika, M.; Starzynska-Janiszewska, A.; Stodolak, B. Endo-xylanase and endo-cellulase-assisted extraction of pectin from apple pomace (2016), Carbohydr. Polym., 142, 199-205 .
[Chahed 2018] Chahed, H.; Boumaiza, M.; Ezzine, A.; Marzouki, M.N. Heterologous expression and biochemical characterization of a novel thermostable Sclerotinia sclerotiorum GH45 endoglucanase in Pichia pastoris (2018), Int. J. Biol. Macromol., 106, 629-635 .
[Zhou 2017] Zhou, Q.; Ji, P.; Zhang, J.; Li, X.; Han, C. Characterization of a novel thermostable GH45 endoglucanase from Chaetomium thermophilum and its biodegradation of pectin (2017), J. Biosci. Bioeng., 124, 271-276 .
[Ji 2017] Ji, R.; Ye, W.; Chen, H.; Zeng, J.; Li, H.; Yu, H.; Li, J.; Lou, Y. A salivary endo-beta-1,4-glucanase acts as an effector that enables the brown planthopper to feed on rice (2017), Plant Physiol., 173, 1920-1932 .
[Cha 2018] Cha, J.H.; Yoon, J.J.; Cha, C.J. Functional characterization of a thermostable endoglucanase belonging to glycoside hydrolase family 45 from Fomitopsis palustris (2018), Appl. Microbiol. Biotechnol., 102, 6515-6523 .
[Zanchetta 2018] Zanchetta, A.; Dos Santos, A.C.F.; Ximenes, E.; da Costa Carreira Nunes, C.; Boscolo, M.; Gomes, E.; Ladisch, M.R. Temperature dependent cellulase adsorption on lignin from sugarcane bagasse (2018), Biores. Technol., 252, 143-149 .
[Silva 2018] Silva, T.P.; de Albuquerque, F.S.; Dos Santos, C.W.V.; Franco, M.; Caetano, L.C.; Pereira, H.J.V. Production, purification, characterization and application of a new halotolerant and thermostable endoglucanase of Botrytis ricini URM 5627 (2018), Biores. Technol., 270, 263-269 .
[Hua 2018] Hua, C.; Li, W.; Han, W.; Wang, Q.; Bi, P.; Han, C.; Zhu, L. Characterization of a novel thermostable GH7 endoglucanase from Chaetomium thermophilum capable of xylan hydrolysis (2018), Int. J. Biol. Macromol., 117, 342-349 .
[Kim 2018] Kim, E.S.; Kim, B.S.; Kim, K.Y.; Woo, H.M.; Lee, S.M.; Um, Y. Aerobic and anaerobic cellulose utilization by Paenibacillus sp. CAA11 and enhancement of its cellulolytic ability by expressing a heterologous endoglucanase (2018), J. Biotechnol., 268, 21-27 .
[Dos Santos 2018] Dos Santos, Y.Q.; de Veras, B.O.; de Franca, A.F.J.; Gorlach-Lira, K.; Velasques, J.; Migliolo, L.; Dos Santos, E.A. A new salt-tolerant thermostable cellulase from a marine Bacillus sp. strain (2018), J. Microbiol. Biotechnol., 28, 1078-1085 .
[Pothula 2019] Pothula, R.; Shirley, D.; Perera, O.P.; Klingeman, W.E.; Oppert, C.; Abdelgaffar, H.M.Y.; Johnson, B.R.; Jurat-Fuentes, J.L. The digestive system in Zygentoma as an insect model for high cellulase activity (2019), PLoS ONE, 14, e0212505 .